Pyridoxine 5'-phosphate biosynthesis in Methanosarcina barkeri (strain Fusaro / DSM 804)

Class: Cofactor biosynthesis

Sub-pathway: pyridoxine 5'-phosphate from D-erythrose 4-phosphate
Step 3 of 5: Phosphoserine aminotransferase, gene serC (Mbar_A1294), UniProt P52878, EC 2.6.1.52
  O-phospho-L-serine + 2-oxoglutarate = 3-phosphooxypyruvate + L-glutamate [RHEA:14329]
  4-(phosphooxy)-L-threonine + 2-oxoglutarate = (R)-3-hydroxy-2-oxo-4-phosphooxybutanoate + L-glutamate [RHEA:16573]
  Cofactors: pyridoxal 5'-phosphate
  Location: Cytoplasm
